apatinib
Danio rerio, Comparative Toxicogenomics Database, MeSH C553458

Apatinib results in increased expression of mRNA:
- baxa, cp, lpla, mdm2, prl, tp53 (PMID 37551640)

Apatinib results in decreased expression of mRNA:
- ctnnb1, lef1, prox1a (PMID 37551640)

Apatinib results in increased activity of protein:
- cat (PMID 37551640)

Apatinib results in decreased activity of protein:
- g6pd (PMID 37551640)

Effects on cell and tissue processes:
- apatinib results in decreased angiogenesis, in Embryo, Nonmammalian, Blood Vessels (PMID 35830948)
- apatinib results in decreased cell population proliferation, in Liver (PMID 37551640)
- apatinib results in increased detection of oxidative stress, in Embryo, Nonmammalian (PMID 37551640)
- [apatinib results in increased detection of oxidative stress] which results in increased abundance of Reactive Oxygen Species, in Embryo, Nonmammalian (PMID 37551640)
- 2-amino-4-(3,4-(methylenedioxy)benzylamino)-6-(3-methoxyphenyl)pyrimidine inhibits the reaction [[apatinib affects embryo development] which affects liver development], in Embryo, Nonmammalian, Liver (PMID 37551640)
- apatinib affects embryo development, in Embryo, Nonmammalian (PMID 37551640)
- [apatinib affects embryo development] which affects liver development, in Embryo, Nonmammalian, Liver (PMID 37551640)
- [apatinib affects embryo development] which affects pericardium development, in Embryo, Nonmammalian, Pericardium (PMID 37551640)
- [apatinib affects embryo development] which affects regulation of heart rate, in Embryo, Nonmammalian, Heart (PMID 37551640)
- [apatinib affects embryo development] which affects swim bladder development, in Embryo, Nonmammalian (PMID 37551640)
- astaxanthine inhibits the reaction [[apatinib affects embryo development] which affects liver development], in Embryo, Nonmammalian, Liver (PMID 37551640)
- fullerene C60 inhibits the reaction [[apatinib affects embryo development] which affects liver development], in Embryo, Nonmammalian, Liver (PMID 37551640)
- apatinib results in decreased glutamate dehydrogenase (NAD+) activity, in Liver (PMID 37551640)
- apatinib results in decreased lactate dehydrogenase activity, in Liver (PMID 37551640)
- apatinib affects larval development, in Embryo, Nonmammalian (PMID 37335823)
- apatinib affects lipid oxidation, in Embryo, Nonmammalian (PMID 37551640)
- [apatinib affects lipid oxidation] which results in decreased abundance of Malondialdehyde, in Embryo, Nonmammalian (PMID 37551640)
- apatinib affects superoxide dismutase activity, in Embryo, Nonmammalian (PMID 37551640)
- apatinib affects triglyceride metabolic process, in Liver (PMID 37551640)
- [apatinib affects triglyceride metabolic process] which results in decreased abundance of Triglycerides, in Liver (PMID 37551640)
